an N-acyleicosasphinganine + AH2 + O2 = an N-acyleicosasphing-4-enine + A + 2 H2O
Rhea reaction RHEA:43104

Left side:
- an N-acyleicosasphinganine [C20 dihydroceramide]: CHEBI:71984; formula C21H42NO3R, charge 0; SMILES *C(=O)N[C@@H](CO)[C@H](O)CCCCCCCCCCCCCCCCC
- AH2 [hydrogen donor]: CHEBI:17499; formula H2R, charge 0; SMILES [H]*[H]
- O2 [dioxygen]: CHEBI:15379; formula O2, charge 0; SMILES O=O
Right side:
- an N-acyleicosasphing-4-enine [C20 ceramide]: CHEBI:71986; formula C21H40NO3R, charge 0; SMILES *C(=O)N[C@@H](CO)[C@H](O)/C=C/CCCCCCCCCCCCCCC
- A [hydrogen acceptor]: CHEBI:13193; formula R, charge 0; SMILES *
- 2 x H2O [water]: CHEBI:15377; formula H2O, charge 0; SMILES O
Reaction SMILES (left to right): *C(=O)N[C@@H](CO)[C@H](O)CCCCCCCCCCCCCCCCC.[H]*[H].O=O>>*C(=O)N[C@@H](CO)[C@H](O)/C=C/CCCCCCCCCCCCCCC.*.[H]O[H].[H]O[H]
Status: approved, chemically balanced.
General form of 1 reaction(s):
- an N-acyleicosasphinganine + 2 Fe(II)-[cytochrome b5] + O2 + 2 H(+) = an N-acyleicosasphing-4-enine + 2 Fe(III)-[cytochrome b5] + 2 H2O (RHEA:55800)

Literature: PMID:11937514
